Organism: Homo sapiens

Regulation collected from pathway and interaction resources:
1. Binding partners, no direction known: SCAND1 [HINT, HuRI, IntAct; PMID 33961781, 32296183]

Intercellular roles and location: intracellular

Target: ZNF394
Identifier: Q53GI3
Protein name: Zinc finger protein 394